Reaction: nitrobenzene 1,2-dioxygenase
KEGG reaction R07706

Equation
Nitrobenzene + Oxygen + NADH + H+ <=> Catechol + Nitrite + NAD+

Compounds
* NAD+ (C00003, C21H28N7O14P2)
* NADH (C00004, C21H29N7O14P2)
* Oxygen (C00007, O2)
* H+ (C00080, H)
* Nitrite (C00088, HNO2)
* Catechol (C00090, C6H6O2)
* Nitrobenzene (C06813, C6H5NO2)

Substrate-product pairs
* NAD+ / NADH (RC00001)
* Catechol / Nitrobenzene (RC01801)

Pathways
* Aminobenzoate degradation (map00627)
* Microbial metabolism in diverse environments (map01120)
* Degradation of aromatic compounds (map01220)

Enzymes
* nitroarene dioxygenase (EC 1.14.12.23)

Orthologs
* naphthalene 1,2-dioxygenase ferredoxin component (nahAb, nagAb, K14578)
* naphthalene 1,2-dioxygenase subunit alpha (nahAc, ndoB, K14579)
* naphthalene 1,2-dioxygenase subunit beta (nahAd, ndoC, K14580)
* naphthalene 1,2-dioxygenase ferredoxin reductase component (nahAa, nagAa, K14581)

Cross-references
* RHEA: 46511
